MNXR134958: Octodecanoyl-ACP:NADP+ oxidoreductase (A-specific)

Reaction: NADP(+) + Octodecanoyl-ACP = NADPH + trans-Octodec-2-enoyl-ACP
Not balanced or not checked.
Compounds:
- NADP(+) (MNXM5; chebi:58349), C21H25N7O17P3, charge -3, SMILES NC(=O)C1=CC=C[N+]([C@@H]2O[C@H](COP(=O)([O-])OP(=O)([O-])OC[C@H]3O[C@@H](N4C=NC5=C4N=CN=C5N)[C@H](OP(=O)([O-])[O-])[C@@H]3O)[C@@H](O)[C@H]2O)=C1
- Octodecanoyl-ACP (MNXM7607; seedM:cpd11573)
- NADPH (MNXM738702; chebi:57783), C21H26N7O17P3, charge -4, SMILES NC(=O)C1=CN([C@@H]2O[C@H](COP(=O)([O-])OP(=O)([O-])OC[C@H]3O[C@@H](N4C=NC5=C4N=CN=C5N)[C@H](OP(=O)([O-])[O-])[C@@H]3O)[C@@H](O)[C@H]2O)C=CC1
- trans-Octodec-2-enoyl-ACP (MNXM9168; seedM:cpd11572)
EC numbers: 1.3.1.0

The same reaction in each source database:
- ModelSEED rxn05463 (Octodecanoyl-ACP:NADP+ oxidoreductase (A-specific)): NADPH + H+ + trans-Octodec-2-enoyl-ACP = NADP + Octodecanoyl-ACP
